Myeloid development enabled by gata2a Drer
Organism: Danio rerio
Type: Gene Ontology causal activity model
Gene products: gata2a, gata2b

Activities:
1. activity of gata2a [PMID 34589480]
   is causally upstream of or within myeloid cell development [PMID 34589480]

2. activity of gata2b [PMID 34589480]
   is causally upstream of or within myeloid cell development [PMID 34589480]